# The Anion Exchanger (AE) Family (TC 2.A.31)

Transporter Classification Database family. Class 2: Electrochemical Potential-driven Transporters; subclass 2.A: Porters (uniporters, symporters, antiporters). Superfamily: APC Superfamily.

Characterized protein members of the AE family are found in animals, plants and yeast. Uncharacterized AE homologues are present in bacteria (e.g., in Entercoccus faecium, 372 aas; gi 22992757; 29% identity in 90 residues). The animal AE proteins consist of homodimeric complexes of integral membrane proteins that vary in size from about 900 amino acyl residues to about 1250 residues. Their N-terminal hydrophilic domains may interact with cytoskeletal proteins and therefore play a cell structural role. The human AE1 binds carbonic anhydrase II (CAII) forming a 'transport metabolon' as CAII binding activates AE1 transport activity about 10 fold (Sterling et al., 2001). AE1 is also activated by interaction with glycophorin which also functions to target it to the plasma membrane (Young and Tanner, 2003). The membrane-embedded C-terminal domains may each span the membrane 13-16 times. According to the model of Zhu et al. (2003), it spans the membrane 16 times, 13 times as α-helix, and three times (TMSs 10, 11 and 14) possibly as β-strands. They preferentially catalyze anion exchange (antiport) reactions.

In humans, the AE family is composed of 10 paralogous members, among which are the proteins that perform Na+-independent Cl-HCO3- exchange (e.g., AEs 1-3), Na+-coupled anion exchange (e.g., NDCBE), and electroneutral (e.g., NBCn1) and electrogenic (e.g., NBCe1 and NBCe2) Na/HCO3 cotransport (Piermarini et al., 2007). These proteins are important for the regulation of intracellular pH (pHi) and play crucial roles in the epithelial absorption of HCO3- (e.g., in the renal proximal tubule) and secretion of HCO3- (e.g., in the pancreatic duct). All AE proteins are hypothesized to share a similar topology in the cell membrane. They have relatively long cytoplasmic N-terminal domains composed of a few hundred to several hundred residues, followed by 10-14 transmembrane (TM) domains, and end with relatively short cytoplasmic C-terminal domains composed of ~30 to ~90 residues. Although the C-terminal domain comprises a small percentage of the size of the protein, this domain in some cases (i) has PSD-95/Discs Large/ZO-1-binding motifs that may be important for protein-protein interactions (e.g., AE1, AE2, and NBCn1), (ii) is important for trafficking to the cell membrane (e.g., AE1 and NBCe1), and (iii) may provide sites for regulation of transporter function via protein kinase A phosphorylation (e.g., NBCe1).

AE1 in human red blood cells has been shown to transport a variety of inorganic and organic anions. Divalent anions may be symported with H+. Additionally, it catalyzes flipping of several anionic amphipathic molecules such as sodium dodecyl sulfate (SDS) and phosphatidic acid from one monolayer of the phospholipid bilayer to the other monolayer. The rate of flipping is sufficiently rapid to suggest that this AE1-catalyzed process is physiologically important in red blood cells and possibly in other animal tissues as well. Anionic phospholipids and fatty acids are likely to be natural substrates.

The heterozygous missense mutation E758K occurs in the human AE1/SLC4A1/band 3 gene in two unrelated patients with well-compensated hereditary spherostomatocytic anemia (HSt). Oocyte surface expression of AE1 E758K, in contrast to that of wild-type AE1, required coexpressed glycophorin A (GPA). The mutant polypeptide exhibited strong GPA dependence of DIDS-sensitive Cl- influx, trans-anion-dependent Cl- efflux, and Cl-/HCO3- exchange activities at near wild-type levels. Expression was also associated with GPA-dependent increases of DIDS-sensitive SO42- and oxalate uptake with altered pH dependence. Bumetanide- and ouabain-insensitive Rb+ influx was largely GPA-independent in Xenopus oocytes. Most of the increased cation transport probably reflected activation of endogenous oocyte cation permeability pathways, rather than cation translocation through the mutant polypeptide.

Renal Na+:HCO3- cotransporters have been found to be members of the AE family. They catalyze the reabsorption of HCO3- in the renal proximal tubule in an electogenic process that is inhibited by typical stilbene inhibitors of AE such as DIDS and SITS. They are also found in many other body tissues. At least two genes encode these symporters in any one mammal. A 10 TMS model has been presented (Romero and Boron, 1999), but this model conflicts with the 14 TMS model proposed for AE1. The transmembrane topology of the human pancreatic electrogenic Na+:HO3- transporter, NBC1, has been studied (Tatishchev et al., 2003). A TMS topology with N- and C-termini in the cytoplasm has been suggested.

In addition to the Na+-independent anion exchangers (AE1-3) and the Na+:HCO3- cotransporters (NBCs) (which may be either electroneutral or electrogenic), a Na+-driven HCO3-/Cl- exchanger (NCBE) has been sequenced and characterized (Wang et al., 2000). It transports Na+ + HCO3- preferentially in the inward direction and H+ + Cl- in the outward direction. This NCBE is widespread in mammalian tissues where it plays an important role in cytoplasmic alkalinization. For example, in pancreatic β-cells, it mediates a glucose-dependent rise in pH related to insulin secrection.

In humans, the AE family is composed of 10 members, among which are the proteins that perform Na+-independent Cl-HCO3- exchange (e.g., AEs 1-3), Na+-coupled anion exchange (e.g., NDCBE), and electroneutral (e.g., NBCn1) and electrogenic (e.g., NBCe1 and NBCe2) Na/HCO3 cotransport (Piermarini et al., 2007). These proteins are important for the regulation of intracellular pH (pHi) and play crucial roles in the epithelial absorption of HCO3- (e.g., in the renal proximal tubule) and secretion of HCO3- (e.g., in the pancreatic duct).

All AE proteins are hypothesized to share a similar topology in the cell membrane. They have relatively long cytoplasmic N-terminal domains composed of a few hundred to several hundred residues, followed by 10-14 transmembrane (TM) domains, and end with relatively short cytoplasmic C-terminal domains composed of ~30 to ~90 residues. Although the Ct domain comprises a small percentage of the size of the protein, this domain in some cases (i) has PSD-95/Discs Large/ZO-1-binding motifs that may be important for protein-protein interactions (e.g., AE1, AE2, and NBCn1), (ii) is important for trafficking to the cell membrane (e.g., AE1 and NBCe1), and (iii) may provide sites for regulation of transporter function via protein kinase A phosphorylation (e.g., NBCe1).

Animal cells in tissue culture expressing the gene-encoding the ABC-type chloride channel protein CFTR (TC #3.A.1.202.1) in the plasma membrane have been reported to exhibit cyclic AMP-dependent stimulation of AE activity. Regulation was independent of the Cl- conductance function of CFTR, and mutations in the nucleotide-binding domain #2 of CFTR altered regulation independently of their effects on chloride channel activity. These observations may explain impaired HCO3- secretion in cystic fibrosis patients.

Plants and yeast have anion transporters that in both the pericycle cells of plants and the plasma membrane of yeast cells export borate or boric acid (pKa = 9.2) (referred to below as 'boron') (Takano et al., 2002). In A. thaliana, boron is exported from pericycle cells into the root stelar apoplasm against a concentration gradient for uptake into the shoots. In S. cerevisiae, export is also against a concentration gradient. The yeast transporter recognizes HCO3-, I-, Br-, NO3- and Cl- which may be substrates. Tolerance to boron toxicity in cereals is known to be associated with reduced tissue accumulation of boron. Expression of genes from roots of boron-tolerant wheat and barley with high similarity to efflux transporters from Arabidopsis and rice lowered boron concentrations due to an efflux mechanism (Reid, 2007). The mechanism of energy coupling is not known, nor is it known if borate or boric acid is the substrate. Several possibilities (uniport, anion:anion exchange and anion:cation exchange) can account for the data (Takano et al., 2002).

The physiologically relevant transport reaction catalyzed by anion exchangers of the AE family is:

Cl- (in) + HCO3- (out) Cl- (out) + HCO3- (in).

That for the Na+:HCO3- cotransporters is:

Na+ (out) + nHCO3- (out) → Na+ (in) + nHCO3- (in).

That for the Na+/HCO3-:H+/Cl- exchanger is:

Na+ (out) + HCO3- (out) + H+ (in) + Cl- (in) Na+ (in) + HCO3- (in) + H+ (out) + Cl- (out).

That for the boron efflux protein of plants and yeast is:

boron (in) → boron (out)